superpathway of demethylmenaquinol-8 biosynthesis I (MetaCyc pathway)

9 reactions in ModelSEED biochemistry, ordered through shared intermediates.

1. (nothing) => Chorismate
  unnamed reaction, rxn45134; EC 5.4.4.2
2. Chorismate <=> Isochorismate
  chorismate hydroxymutase, rxn01258; EC 5.4.4.2, 5.4.99.6; dG'0 0.2 +/- 0.1 kcal/mol (openTECR)
3. 2-Oxoglutarate + H+ + Isochorismate <=> CO2 + 2-Succinyl-5-enolpyruvyl-6-hydroxy-3-cyclohexene-1-carboxylate
  2-succinyl-5-enolpyruvyl-6-hydroxy-3-cyclohexene-1-carboxylate synthase, rxn11702; EC 2.2.1.9
4. 2-Succinyl-5-enolpyruvyl-6-hydroxy-3-cyclohexene-1-carboxylate => Pyruvate + SHCHC
  2-succinyl-6-hydroxy-2,4-cyclohexadiene-1-carboxylate synthase, rxn11703; EC 4.2.99.20
5. SHCHC => H2O + Succinylbenzoate
  (1R,6R)-6-hydroxy-2-succinylcyclohexa-2,4-diene-1-carboxylate hydrolyase (2-succinylbenzoate-forming), rxn02832; EC 4.2.1.113
6. ATP + CoA + Succinylbenzoate <=> PPi + AMP + Succinylbenzoyl-CoA
  O-Succinylbenzoate:CoA ligase (AMP-forming), rxn02831; EC 6.2.1.26; dG'0 -3.2 +/- 1.6 kcal/mol (dGPredictor)
7. H+ + Succinylbenzoyl-CoA => H2O + 1,4-Dihydroxy-2-naphthoyl-CoA
  4-(2-carboxyphenyl)-4-oxobutanoyl-CoA dehydratase (cyclizing), rxn05024; EC 4.1.3.36
8. H2O + 1,4-Dihydroxy-2-naphthoyl-CoA => CoA + H+ + 1-4-Dihydroxy-2-naphthoate
  1,4-dihydroxy-2-naphthoyl-CoA hydrolase, rxn05023; EC 3.1.2.28; dG'0 -6.9 +/- 0.4 kcal/mol (eQuilibrator)
9. H+ + 1-4-Dihydroxy-2-naphthoate + Farnesylfarnesylgeraniol => CO2 + PPi + 2-Demethylmenaquinol 8
  1,4-dihydroxy-2-naphthoate octaprenyltransferase, rxn08333; EC 2.5.1.74

Classes: Demethylmenaquinol-8 Biosynthesis; Demethylmenaquinol Biosynthesis; Menaquinol Biosynthesis; Quinol and Quinone Biosynthesis; Cofactor, Prosthetic Group, Electron Carrier, and Vitamin Biosynthesis

Contained in: superpathway of menaquinol-8 biosynthesis I; superpathway of chorismate metabolism

Contains: 2-carboxy-1,4-naphthoquinol biosynthesis; demethylmenaquinol-8 biosynthesis I